Cyclic AMP-dependent transcription factor ATF-2 (gene ATF2, UniProt P15336, HMDBP08112, locus 2q32); also called Activating transcription factor 2, CREB-2, Cyclic AMP-responsive element-binding protein 2, HB16, cAMP response element-binding protein CRE-BP1, cAMP-dependent transcription factor ATF-2, cAMP-responsive element-binding protein 2

Organism: Homo sapiens
Location: Nucleus
General function: Involved in sequence-specific DNA binding transcription factor activity
Specific function: Transcriptional activator, probably constitutive, which binds to the cAMP-responsive element (CRE) (consensus:5'- GTGACGT[AC][AG]-3'), a sequence present in many viral and cellular promoters. Interaction with JUN redirects JUN to bind to CRES preferentially over the 12-O-tetradecanoylphorbol-13-acetate response elements (TRES) as part of an ATF2/JUN complex
Domains: bZIP_1 (PF00170)

Associated metabolites:
Cyclic AMP

Pathways:
Intracellular Signalling Through Adenosine Receptor A2a and Adenosine (SMP00320); Intracellular Signalling Through Adenosine Receptor A2b and Adenosine (SMP00321)

Gene Ontology:
Component: intracellular; cell part
Function: cation binding; protein dimerization activity; sequence-specific dna binding transcription factor activity; sequence-specific dna binding; dna binding; nucleic acid binding; protein binding; zinc ion binding; transition metal ion binding; binding; metal ion binding; ion binding
Process: regulation of gene expression; regulation of transcription; regulation of transcription, dna-dependent; regulation of macromolecule metabolic process; regulation of metabolic process; regulation of biological process; biological regulation

References:
PMID 15815621, PMID 15489334, PMID 18669648, PMID 19690332, PMID 15302935, PMID 17081983, PMID 19413330, PMID 18220336, PMID 16959974, PMID 9748258, PMID 2529117, PMID 9058782, PMID 2320002, PMID 10092462